# D-Arabinose Degradation I (SMP0002052, PW002038)

Organism: Escherichia coli
Category: Metabolite Pathway / Metabolic

## Summary
Wild-Type E.coli K-12 can not directly use D-arabinose as a sole source of carbon and energy; hence, E.coli uses the enzymes of the fucose degradation pathway to degrade D-arabinose for further utilization. D-arabinose can be metabolized to form dihydroxy-acetone phosphate for entering the central metabolism. Glycolaldehyde can be further catalyzed to form glycolic acid by lactaldehyde dehydrogenase.

## Proteins
Lactaldehyde dehydrogenase (aldA, P25553); L-fucose isomerase (fucI, P69922); L-fuculokinase (fucK, P11553); L-fucose-proton symporter (fucP, P11551); L-fuculose phosphate aldolase (fucA, P0AB87)

## Metabolites
Adenosine monophosphate; Adenosine triphosphate; D-Ribulose; D-Ribulose-1-phosphate; D-arabinopyranose; Glycerone phosphate; Glycolaldehyde; Glycolic acid; Hydrogen Ion; NAD; NADH; Water

## Reactions
1. Transport: D-arabinopyranose [Periplasmic Space] => D-arabinopyranose [Cytosol]; transporter: L-fucose-proton symporter (fucP)
2. D-arabinopyranose <=> D-Ribulose; catalysed by L-fucose isomerase (fucI)
3. D-Ribulose + Adenosine triphosphate => D-Ribulose-1-phosphate + Hydrogen Ion + Adenosine monophosphate; catalysed by L-fuculokinase (fucK)
4. D-Ribulose-1-phosphate <=> Glycolaldehyde + Glycerone phosphate; catalysed by L-fuculose-phosphate aldolase (fucA)
5. Water + Glycolaldehyde + NAD => NADH + Glycolic acid + 2 Hydrogen Ion; catalysed by aldehyde dehydrogenase A, NAD-linked (aldA)

## Linked pathways
Glycolate and Glyoxylate Degradation (SMP0000847) via Glycolic acid; Glycolysis and Pyruvate Dehydrogenase (SMP0000807) via Glycerone phosphate

## References
PMID 4928018, PMID 9367760, PMID 2664711, PMID 9278503, PMID 16738553, PMID 2553671, PMID 1917845, PMID 9097039